diquafosol
organism not stated, Comparative Toxicogenomics Database, MeSH C403315

Interactions in context:
- diquafosol binds to and results in increased activity of P2RY2 protein (PMID 21528910)
